YczG - Bacillales
Bacillales, RegPrecise 3

Biological process: Utilization of aromatic compounds
Regulator family: ArsR
Regulator type: Transcription factor
Regulation mode: repressor
Genomes: Bacillus subtilis subsp. subtilis str. 168 (3 genes); Bacillus cereus ATCC 14579 (2 genes); Bacillus licheniformis DSM 13 (3 genes); Bacillus amyloliquefaciens FZB42 (3 genes)
Most common sites: GTTCGAATATATTCGAAC, GTTCGATGAAATTCGAAC, GTTCGAATTTCATCGAAC, GTTCGAAGATTTTCGAAC, GTTCGAAAATCTTCGAAC, GTTCGATAATATTCGAAC

Regulated gene orthologs, most conserved first:
- yczG (Transcriptional regulator, ArsR family): 4 of 4 genomes (BSU03880, BC1998, BLi00472, RBAM_004130)
- ycnE (Putative monooxygenase): 3 of 4 genomes (BSU03870, BLi00471, RBAM_004120)
- nfrA2 (NAD(P)H-dependent nitro/flavin reductase): 3 of 4 genomes (BSU03860, BLi00470, RBAM_004110)
